Pathway figure: Moderate dose H2O2 mediates EC calcium influx through a PECAM-1–regulated NSC channel activated via a tyrosine kinase-dependent, phosphoinositide-independent signaling pathway
Paper: PECAM-1 (CD31) regulates a hydrogen peroxide–activated nonselective cation channel in endothelial cells. Guangju Ji, et al. J Cell Biol. 2002 Apr 1;157(1):173-184. PMC2173260, F10

Caption: Moderate dose H2O2 mediates EC calcium influx through a PECAM-1–regulated NSC channel activated via a tyrosine kinase-dependent, phosphoinositide-independent signaling pathway. After moderate dose hydrogen peroxide (100–400 μM), the PECAM-1 cytoplasmic domain and (most likely) other central downstream components undergo tyrosine phosphorylation, possibly by Src family tyrosine kinases. The tyrosine-phosphorylated PECAM-1 intracellular Y663/Y686 motif then interacts either directly with a plasmalemmal NSC channel or through one or more intermediaries. Alternatively, phosphorylated PECAM-1 may inhibit or sequester a channel suppressor, thus indirectly activating the channel. The PECAM-1–regulated channel is independent of calcium store release or IP3 receptor activation, manifests only partial trivalent cation sensitivity, and is neither [Ca+2]i nor voltage gated, suggesting a calcium signaling pathway distinct from capacitative calcium entry mechanisms. Once activated, this PECAM-1–regulated plasmalemmal channel conducts a prolonged NSC current that mediates the calcium transients observed in ECs and PECAM-1–transfected REN cells following moderate level (100–400 μM) hydrogen peroxide exposure.
